Regulog: CD1503 - Clostridia-2
Species: Clostridia-2
Database: RegPrecise 3
Biological process: Multidrug resistance; Multidrug efflux
Regulator family: GntR/Others
Regulator type: Transcription factor
Genomes: Clostridium difficile 630 (3 genes); Clostridium bartlettii DSM 16795 (3 genes); Clostridium hiranonis DSM 13275 (3 genes)
Most common sites: TATAGTTAATTAGTTGAGTAACTAACTAAT, TATGGTTAATTACTTGAGTAACTAACTATA, AGGAGTTAGTTACTTGACTAACTAACCAAT

Regulated gene orthologs, most conserved first:
- CD1503 (Transcriptional regulator, GntR family): 3 of 3 genomes (CD1503, CLOBAR_01627, CLOHIR_01288)
- lp_2743 (ABC-type multidrug transport system, ATPase component): 3 of 3 genomes (CD1504, CLOBAR_01628, CLOHIR_01289)
- lp_2744 (ABC-type multidrug transport system, permease component): 3 of 3 genomes (CD1505, CLOBAR_01629, CLOHIR_01290)
